Organism: Shigella flexneri serotype 5b (strain 8401)

Sub-pathway: pyridoxine 5'-phosphate from D-erythrose 4-phosphate
Step 1 of 5: D-erythrose-4-phosphate dehydrogenase, gene epd (SFV_2973), UniProt Q0T0X3, EC 1.2.1.72
  D-erythrose 4-phosphate + NAD(+) + H2O = 4-phospho-D-erythronate + NADH + 2 H(+) [RHEA:12056]
  Location: Cytoplasm
  Function: Catalyzes the NAD-dependent conversion of D-erythrose 4-phosphate to 4-phosphoerythronate.
  Evidence for the pathway: by sequence model
Step 2 of 5: Erythronate-4-phosphate dehydrogenase, gene pdxB (SFV_2389), UniProt Q0T2G5, EC 1.1.1.290
  4-phospho-D-erythronate + NAD(+) = (R)-3-hydroxy-2-oxo-4-phosphooxybutanoate + NADH + H(+) [RHEA:18829]
  Location: Cytoplasm
  Function: Catalyzes the oxidation of erythronate-4-phosphate to 3-hydroxy-2-oxo-4-phosphonooxybutanoate.
  Evidence for the pathway: by sequence model
Step 4 of 5: 4-hydroxythreonine-4-phosphate dehydrogenase, gene pdxA (SFV_0046), UniProt Q0T8E3, EC 1.1.1.262
  4-(phosphooxy)-L-threonine + NAD(+) = 3-amino-2-oxopropyl phosphate + CO2 + NADH [RHEA:32275]
  Cofactors: Zn(2+), Mg(2+), Co(2+)
  Location: Cytoplasm
  Function: Catalyzes the NAD(P)-dependent oxidation of 4-(phosphooxy)-L-threonine (HTP) into 2-amino-3-oxo-4-(phosphooxy)butyric acid which spontaneously decarboxylates to form 3-amino-2-oxopropyl phosphate (AHAP).
  Evidence for the pathway: by sequence model

Pathway: pyridoxine 5'-phosphate biosynthesis (cofactor biosynthesis) in Shigella flexneri serotype 5b (strain 8401).
